cob(I)yrinic acid a,c-diamide adenosyltransferase (EC 2.5.1.17): catalytic mechanism

The corrinoid adenosylation pathway comprises three steps: (i) reduction of Co(III) to Co(II) by a one-electron transfer. (ii) Co(II) is reduced to Co(I) in a second single-electron transfe, and (iii) the Co(I) conducts a nucleophilic attack on the adenosyl moiety of ATP to leave the cobalt atom in a Co(III) state. The enzyme responsible for the adenosylation reaction is the product of the gene cobO in the aerobic bacterium Pseudomonas denitrificans and of the gene cobA in the anaerobic bacterium Salmonella typhimurium. This entry represents the cobA gene product, which shows a preference for ATP and Mn(II), although it is able to transfer a variety of nucleosides to the cobalt, including CTP, UTP and GTP, in decreasing order of preference and to use Mg(ii) instead of Mn(II).
Reference protein: Corrinoid adenosyltransferase CobA, btuR (P31570) of Salmonella typhimurium (strain LT2 / SGSC1412 / ATCC 700720)
Reaction: cob(I)yrinate a,c diamide(5-) (CHEBI:58575) + ATP(4-) (CHEBI:30616) => triphosphate(5-) (CHEBI:18036) + adenosylcob(III)yrinate a,c-diamide(4-) (CHEBI:58503)

Catalytic residues:
- Lys39 (Lys39 in PDB 1g64 chain A, CATH 3.40.50.300): electrostatic stabiliser
- Asn37 (Asn37 in PDB 1g64 chain A, CATH 3.40.50.300): electrostatic stabiliser
- Trp93 (Trp93 in PDB 1g64 chain A, CATH 3.40.50.300): electrostatic stabiliser
- Thr43 (Thr43 in PDB 1g64 chain A, CATH 3.40.50.300): electrostatic stabiliser
- Lys41 (Lys41 in PDB 1g64 chain A, CATH 3.40.50.300): electrostatic stabiliser
- Glu128 (Glu128 in PDB 1g64 chain A, CATH 3.40.50.300): metal ligand
- Thr42 (Thr42 in PDB 1g64 chain A, CATH 3.40.50.300): electrostatic stabiliser, metal ligand
- Phe91 (Phe91 in PDB 1g64 chain A, CATH 3.40.50.300): electrostatic stabiliser
- Arg51 (Arg51 in PDB 1g64 chain B, CATH 3.40.50.300): electrostatic stabiliser

Mechanism proposal 1 (rating 3 of 3): The mechanism involves the one-electron reduction of a Co(II)rrinoid precursor to form a “supernucleophilic” Co(I) species, which performs a nucleophilic attack on the 5′-carbon of ATP to yield the adenosylated product. The reaction proceeds via complexation of the enzyme active site with cosubstrate ATP. This promotes the binding of the Co(II)Cbl and its conversion to a 4c species via removal of the axial ligand. One-electron reduction of this species produces a Co(I)Cbl intermediate that is properly oriented for nucleophilic attack on the 5′-carbon of ATP to form AdoCbl and triphosphate. The nucleotide in the MgATP·CobA complex binds to the P-loop of CobA in the opposite orientation compared to all the other nucleotide hydrolases. That is, the gamma-phosphate binds at the location normally occupied by the alpha-phosphate. The unusual orientation of the nucleotide arises because this enzyme transfers an adenosyl group rather than the gamma-phosphate.
Step 1. 
References: (PMID:11148030); (PMID:23148601); (PMID:25423616); (PMID:15954777); (PMID:16672609); (PMID:16207720); (PMID:12080060)
